Participants:
- 2-(9Z-octadecenoyl)-sn-glycero-3-phospho-L-serine [2-oleoyl-sn-glycero-3-phosphoserine(1−)]: CHEBI:77342; formula C24H45NO9P, charge -1; SMILES CCCCCCCC/C=C\CCCCCCCC(=O)O[C@H](CO)COP(=O)([O-])OC[C@H]([NH3+])C(=O)[O-]
- hexadecanoyl-CoA [palmitoyl-CoA(4−)]: CHEBI:57379; formula C37H62N7O17P3S, charge -4; SMILES CCCCCCCCCCCCCCCC(=O)SCCNC(=O)CCNC(=O)[C@H](O)C(C)(C)COP(=O)([O-])OP(=O)([O-])OC[C@H]1O[C@@H](n2cnc3c(N)ncnc32)[C@H](O)[C@@H]1OP(=O)([O-])[O-]
- 1-hexadecanoyl-2-(9Z-octadecenoyl)-sn-glycero-3-phospho-L-serine [1-palmitoyl-2-oleoyl-sn-glycero-3-phosphoserine(1−)]: CHEBI:75029; formula C40H75NO10P, charge -1; SMILES CCCCCCCC/C=C\CCCCCCCC(=O)O[C@H](COC(=O)CCCCCCCCCCCCCCC)COP(=O)([O-])OC[C@H]([NH3+])C(=O)[O-]
- CoA [coenzyme A(4−)]: CHEBI:57287; formula C21H32N7O16P3S, charge -4; SMILES CC(C)(COP(=O)([O-])OP(=O)([O-])OC[C@H]1O[C@@H](n2cnc3c(N)ncnc32)[C@H](O)[C@@H]1OP(=O)([O-])[O-])[C@@H](O)C(=O)NCCC(=O)NCCS
Reaction SMILES (left to right): CCCCCCCC/C=C\CCCCCCCC(=O)O[C@H](CO)COP(=O)([O-])OC[C@H]([NH3+])C(=O)[O-].CCCCCCCCCCCCCCCC(=O)SCCNC(=O)CCNC(=O)[C@H](O)C(C)(C)COP(=O)([O-])OP(=O)([O-])OC[C@H]1O[C@@H](N2C=NC3=C2N=CN=C3N)[C@H](O)[C@@H]1OP(=O)([O-])[O-]>>CCCCCCCC/C=C\CCCCCCCC(=O)O[C@H](COC(=O)CCCCCCCCCCCCCCC)COP(=O)([O-])OC[C@H]([NH3+])C(=O)[O-].CC(C)(COP(=O)([O-])OP(=O)([O-])OC[C@H]1O[C@@H](N2C=NC3=C2N=CN=C3N)[C@H](O)[C@@H]1OP(=O)([O-])[O-])[C@@H](O)C(=O)NCCC(=O)NCCS
Status: approved, chemically balanced.

Enzymes curated in Swiss-Prot (2 proteins, 2 organisms):
- Homo sapiens (Human): LPGAT1, Acyl-CoA:lysophosphatidylglycerol acyltransferase 1 (Q92604; experimental; PMID:36049524)
- Mus musculus (Mouse): Lpgat1, Acyl-CoA:lysophosphatidylglycerol acyltransferase 1 (Q91YX5; experimental; PMID:36049524)

Literature: PMID:36049524

These participants make up RHEA:74815: 2-(9Z-octadecenoyl)-sn-glycero-3-phospho-L-serine + hexadecanoyl-CoA = 1-hexadecanoyl-2-(9Z-octadecenoyl)-sn-glycero-3-phospho-L-serine + CoA
